mec-10
Organism: Caenorhabditis elegans
Protein name: Degenerin mec-10

Ligands in cell-cell communication lists:
mec-1: listed by Armingol 2022; Mechanosensory mechanism; ecm-component; ECM protein to DEG/ENaC channel (receptor of ECM mec proteins); literature supported
mec-5: listed by Armingol 2022; Mechanosensory mechanism; ecm-component; ECM protein to DEG/ENaC channel (receptor of ECM mec proteins); literature supported
mec-9: listed by Armingol 2022; Mechanosensory mechanism; ecm-component; ECM protein to DEG/ENaC channel (receptor of ECM mec proteins); literature supported